PROX1: innate immunity interactions
Curated in InnateDB. Organism: Homo sapiens.

- CTBP2 physically associates with PROX1 (physical association). coimmunoprecipitation, epithelial cell, embryonic kidney cell line, PMID 21988832
- RORA physically associates with PROX1 (physical association). two hybrid, PMID 15604093